# Cholesterol
Organism: Mus musculus

Receptors in cell-cell communication lists:
Cd36 (Platelet glycoprotein 4): listed by MEBOCOST; metabolite receptor; transporter; PMID 21763723, 32531545, 16133421, 10383407, 23247049, 15949682, 12145296, 28928671, 29883404, 34584385, 19718657, 29593722, 25174330, 27890613, 32684173, 18311054, 24371122, 21262584, 16959872, 20338238, 25250848, 23099443, 15168018, 16299001, 26828064, 19147991, 10946357, 23880196, 19016618, 23422832, 21474828, 28122883, 30702457, 21272192, 15136056, 18331615, 17464999, 32058595, 18276752, 31988148, 34603769, 17291449, 20170635, 16503643, 10713080, 10625497, 21674150, 26153221, 12488595, 24733016, 29533793, 12547883, 26582580, 31967154, 28634191, 20112301, 19937569, 21181286, 20360851, 33457418, 21217164, 16123174, 24515116, 18402819, 19028791, 27323079, 18305138, 33211179, 21034810, 11718687, 24162852, 18772361, 32308181, 25703059, 22858201, 28555086, 26759003, 28965954, 16517147, 32982800, 15345670, 19436068, 26832365, 21190831, 25855981, 32952497, 19074161
Ldlr (Low-density lipoprotein receptor): listed by MEBOCOST; metabolite receptor; PMID 10974047, 19063703, 26520906, 20090943, 26281596, 32855525, 23221398, 25487149, 24900971, 32220355, 34103960, 16741953, 27247956, 32236613, 25023761, 25394495, 32368969, 14978770, 18162663, 19913121, 28919473, 25403094, 27834848, 24675665, 33757439, 22911757, 29535632, 28762182, 22470048, 23580231, 27735997, 30273964, 31437157, 30566603, 16236385, 33423309, 7600118, 28515357, 24603306, 12213890, 24950000, 10669643, 25231171, 32334376, 23937379, 29988450, 26495026, 28012395, 30195495, 30896554, 9351364, 15523646, 20049331, 15358785, 22962999, 22544571, 25797218, 27442011, 20857860, 30584280, 34347016, 28469073, 17184503, 30508567, 33429337, 26686234, 26548330, 30182437, 9502769, 24518357, 15617508, 23654093, 27050279, 32438039, 20041784, 9249773, 22761797, 29301853, 34461308, 32109664, 27888903, 23431047, 26085104, 28145001, 21645898, 22683120, 23623643, 23599654, 22936343, 23422832, 22761969, 8941642, 26523989, 29931853, 24505463, 19916081, 23883163, 30600305, 31100394, 10333389, 28100270, 19888660, 33606190, 21343340, 11164418, 19632679, 22593575, 25548917, 17344580, 18672372, 17331334, 27175606, 28751953, 19322023, 31332430, 31358055, 21657943, 21559365, 10493153, 31647302, 27438015, 31511396, 33747976, 24851052, 29092018, 31753053, 31299237, 21273557, 28555288, 30744358, 21734060, 26246324, 32964731, 24940994, 9664080, 27401460, 24373748, 20176131, 26068142, 27707816, 17531953, 30332439, 30592221, 18039658, 30385871, 30704067, 27084371, 30876530, 20028367, 15450205, 26921684, 15118091, 28099631, 10395289, 19067122, 28169529, 22580899, 25468703, 27031271, 27763549, 29398429, 31167970, 32860619, 9405278, 27459037, 25889601, 26535009, 30576926, 24837748, 30768966, 31767163, 31815695, 16741291, 15677715, 27435541, 32161285, 11291309, 21153157, 25587205, 26721317, 17351764, 23166513, 15654122, 33515402, 29545368, 24443560, 9747026, 32644974, 24352472, 31913546, 29190549, 20887597, 19060325, 25272851, 27909053, 28063230, 17709443, 16185916, 29982529, 30741106, 30486328, 20197419, 32050453, 24412220, 27564380, 31004037, 29169169, 11397707, 32705598, 24489659, 24987033, 22332058, 20073037, 11387232, 32759540, 34558270, 26204136, 29204218, 27918728, 24930699, 20580938, 15904870, 22494195, 24256518, 25413784, 33977967, 11369802, 18799458, 10488949, 9360938, 19433409, 25675507, 12910492, 15888329, 22059152, 32685494, 25754609, 25811180, 18193043, 28013406, 24770487, 30765502, 34615375, 11983917, 32727844, 18187606, 24472543, 26546829, 18771980, 11181749, 26786161, 21377952, 32918994, 16920108, 26040332, 27769814, 17720268, 11445560, 29321129, 25070550, 26700830, 24993279, 25201834, 23862065, 27378433, 28292942, 25504870, 27350674, 28874442, 17766366, 9360301, 20459026, 27998977
Npc1l1 (NPC1-like intracellular cholesterol transporter 1): listed by MEBOCOST; metabolite receptor; PMID 21763723
Rora (Nuclear receptor ROR-alpha): listed by MEBOCOST; metabolite nuclear receptor
Rorb (Nuclear receptor ROR-beta): listed by MEBOCOST; metabolite nuclear receptor
Rorc (Nuclear receptor ROR-gamma): listed by MEBOCOST; metabolite nuclear receptor
Scarb1 (Scavenger receptor class B member 1): listed by MEBOCOST; metabolite receptor; PMID 17379624, 24253048, 29772548, 29285103, 24928939, 23510561, 20926582, 32591337, 24334872, 29516118, 18542840, 26754576, 25245032, 18276752, 25504870, 20064494, 29092018, 31753053, 31017097